Reaction: Phosphatidylethanolamine(18:1(9Z)/16:1(9Z)) + 1,2-Diacyl-sn-glycerol (1-(9Z)-octadecenoyl,2-hexadecanoyl, 18:1(9Z)/16:0) = Triacylglycerol (18:1(9Z)/16:0/16:1(9Z)) + 1-Oleoylglycerophosphoethanolamine (Delta 9)
Not balanced or not checked.
Compounds:
- Phosphatidylethanolamine(18:1(9Z)/16:1(9Z)) (MNXM1093877; biggM:pe1819Z1619Z)
- 1,2-Diacyl-sn-glycerol (1-(9Z)-octadecenoyl,2-hexadecanoyl, 18:1(9Z)/16:0) (MNXM146745; biggM:12dgr1819Z160)
- Triacylglycerol (18:1(9Z)/16:0/16:1(9Z)) (MNXM1094215; biggM:tag1819Z1601619Z)
- 1-Oleoylglycerophosphoethanolamine (Delta 9) (MNXM9584; biggM:peole_hs), C23H46NO7P, charge 0, SMILES CCCCCCCC/C=C/CCCCCCCC(=O)OCC(O)COP(=O)(O)OCCN

The same reaction in each source database:
- BiGG: 1-Acyl-sn-glycero-3-phosphoethanolamine (n-C18:1) + Triacylglycerol (18:1(9Z)/16:0/16:1(9Z)) = 1,2-Diacyl-sn-glycerol (1-(9Z)-octadecenoyl,2-hexadecanoyl, 18:1(9Z)/16:0) + Phosphatidylethanolamine(18:1(9Z)/16:1(9Z))

Names: Phospholipid: diacylglycerol acyltransferase (18:1(9Z)/16:0/16:1(9Z))

Source identifiers: BiGG PLDAGAT_OLE_PALM_HDE_PE_13_c
MetaNetX MNXR161847
